Category: Autosomal Recessive Familial Dystonia
Organism: Homo sapiens
Source: DisGeNet, disease

Members (7):
- ALDH5A1, GLRA1, GNAL, KMT2B, PRKRA, THAP1, TOR1A